# putative pseudouridine transporter
KEGG ortholog K16324
Symbol: psuT

## Functional classification
  KEGG Orthology (KO) > Brite Hierarchies > Protein families: signaling and cellular processes > Transporters
  Transporters > Other transporters > Electrochemical potential-driven transporters

## Genes in model organisms
  Escherichia coli K-12 MG1655: psuT

## Cross-references
  COG: COG1972
  GO: 0005415
  TC: 2.A.41.2.9
